Reaction: ATP + D-Glucose <-> ADP + D-Glucose 1-phosphate (SABIO-RK)

Zea mays: glucokinase (EC 2.7.1.2). Source: Separation and characterization of four hexose kinases from developing maize kernels (PMID 16666661).
  - D-Glucose + ATP => ADP + D-Glucose 1-phosphate; tissue seed; rate law Michaelis-Menten; pH 8.5, 30 °C; concentration(ATP) 0.0025 M, Km(D-Glucose) 0.00075 ± 0.000135 M, concentration(D-Glucose) 0 to 0.005 M, Vmax 1.833e-06 mol s^-1 g^-1
  - ATP + D-Glucose => ADP + D-Glucose 1-phosphate; tissue seed; rate law Michaelis-Menten; pH 8.5, 30 °C; concentration(D-Glucose) 0.005 M, Vmax 1.833e-06 mol s^-1 g^-1, concentration(ATP) 8e-05 to 0.0025 M, Km(ATP) 0.000182 ± 4e-06 M
  - D-Glucose + ATP => D-Glucose 1-phosphate + ADP; tissue seed; rate law Michaelis-Menten; pH 8.5, 30 °C; concentration(ATP) 0.0025 M, Km(D-Glucose) 0.000117 ± 1.7e-05 M, concentration(D-Glucose) 0 to 0.005 M, Vmax 2e-06 mol s^-1 g^-1
  - D-Glucose + ATP => ADP + D-Glucose 1-phosphate; tissue seed; rate law Michaelis-Menten; pH 8.5, 30 °C; concentration(D-Glucose) 0.005 M, Km(ATP) 6.6e-05 ± 9e-06 M, Vmax 2e-06 mol s^-1 g^-1, concentration(ATP) 0 to 0.0025 M